# Penaprazole sodium hydrate (JAN)
KEGG drug D09837

[Properties]
- Formula: C18H18N3O2S. 2H2O. Na
- Exact mass: 399.1229
- Mol weight: 399.44

[Efficacy]
- Anti-ulcerative, Proton pump inhibitor

[Targets]
- ATP4

[Pathways of the targets]
- Collecting duct acid secretion (hsa04966)
- Gastric acid secretion (hsa04971)

[Class]
- Gastrointestinal agent
- DG01975  Agents for peptic ulcer
- DG01646  Proton pump inhibitor (PPI)

[Classification]
- Drug groups > Gastrointestinal agent > DG01975  Agents for peptic ulcer > DG01646  Proton pump inhibitor (PPI)
- Target-based classification of drugs > Enzymes > Hydrolases (EC3) > ATPase > ATP4

[Comment]
- Benzimidazole derivative

[Cross-references]
- PubChem: 124490576
- LigandBox: D09837
